p-Hydroxyphenylacetothiohydroximate (cpd17429) in ModelSEED biochemistry

formula C8H8NO2S, charge -1; SMILES [O-]c1ccc(CC(S)=NO)cc1; InChIKey LPISVKQODWVLPO-UHFFFAOYSA-M

Synonyms: (Z)-N-hydroxy-2-(4-hydroxyphenyl)acetimidothioate

KEGG C17239; MetaCyc CPD-20053

Formed in:
- H2O + S-(Hydroxyphenylacetothiohydroximoyl)-L-cysteine => NH3 + Pyruvate + H+ + p-Hydroxyphenylacetothiohydroximate (rxn14130, EC 4.4.1.-)
- H2O + (E)-1-(L-cysteinylglycin-S-yl)-N-hydroxy-2-(4-hydroxyphenyl)ethan-1-imine => H+ + L-Serylglycine + p-Hydroxyphenylacetothiohydroximate (rxn43080)
Consumed in:
- UDP-glucose + p-Hydroxyphenylacetothiohydroximate <=> UDP + p-Hydroxybenzyldesulphoglucosinolate (rxn14194, EC 2.4.1.195)